One subsystem of Curated model of A. baumannii AYE (BioModels MODEL2406250007), a genome-scale metabolic model of Acinetobacter baumannii AYE: 1 reaction and 3 genes.

reaction | equation | compartment | EC | gene rule | PMID
Uracil transport in via proton symport | H+ [extracellular space] + Uracil [extracellular space] -> H+ [cytosol] + Uracil [cytosol] | several | - | ABAYE_RS00700 or ABAYE_RS11780 or ABAYE_RS10915 | -

Genes: ABAYE_RS00700, ABAYE_RS11780, ABAYE_RS10915

Subsystem: URA transport